Pathway: glycolysis
Organism: Bordetella parapertussis (strain 12822 / ATCC BAA-587 / NCTC 13253)

Class: Carbohydrate degradation

Sub-pathway: D-glyceraldehyde 3-phosphate and glycerone phosphate from D-glucose
Step 2 of 4: Glucose-6-phosphate isomerase, gene pgi (BPP0799), UniProt Q7W197, EC 5.3.1.9
  alpha-D-glucose 6-phosphate = beta-D-fructose 6-phosphate [RHEA:11816]
  Location: Cytoplasm
  Evidence for the pathway: by sequence model

Sub-pathway: D-glyceraldehyde 3-phosphate from glycerone phosphate
Step 1 of 1: Triosephosphate isomerase, gene tpiA (BPP3426), UniProt Q7W575, EC 5.3.1.1
  D-glyceraldehyde 3-phosphate = dihydroxyacetone phosphate [RHEA:18585]
  Location: Cytoplasm
  Function: Involved in the gluconeogenesis. Catalyzes stereospecifically the conversion of dihydroxyacetone phosphate (DHAP) to D-glyceraldehyde-3-phosphate (G3P).
  Evidence for the pathway: by sequence model

Sub-pathway: pyruvate from D-glyceraldehyde 3-phosphate
Step 2 of 5: Phosphoglycerate kinase, gene pgk (BPP1166), UniProt Q7WB43, EC 2.7.2.3
  (2R)-3-phosphoglycerate + ATP = (2R)-3-phospho-glyceroyl phosphate + ADP [RHEA:14801]
  Location: Cytoplasm
  Evidence for the pathway: by sequence model
Step 3 of 5: 2,3-bisphosphoglycerate-dependent phosphoglycerate mutase, gene gpmA (BPP0295), UniProt Q7W1Q6, EC 5.4.2.11
  (2R)-2-phosphoglycerate = (2R)-3-phosphoglycerate [RHEA:15901]
  Evidence for the pathway: by sequence model
Step 4 of 5: Enolase, gene eno (BPP3252), UniProt Q7W5N9, EC 4.2.1.11
  (2R)-2-phosphoglycerate = phosphoenolpyruvate + H2O [RHEA:10164]
  Cofactors: Mg(2+)
  Location: Cytoplasm. Secreted. Cell surface
  Function: Catalyzes the reversible conversion of 2-phosphoglycerate (2-PG) into phosphoenolpyruvate (PEP). It is essential for the degradation of carbohydrates via glycolysis.
  Evidence for the pathway: by sequence model
